RHEA:83339: serotonin + 3'-phosphoadenylyl sulfate = serotonin O-sulfate + adenosine 3',5'-bisphosphate + H(+)

Participants:
- serotonin [serotonin(1+)]: CHEBI:350546; formula C10H13N2O, charge 1; SMILES [NH3+]CCc1c[nH]c2ccc(O)cc12
- 3'-phosphoadenylyl sulfate [3'-phosphonato-5'-adenylyl sulfate(4−)]: CHEBI:58339; formula C10H11N5O13P2S, charge -4; SMILES Nc1ncnc2c1ncn2[C@@H]1O[C@H](COP(=O)([O-])OS(=O)(=O)[O-])[C@@H](OP(=O)([O-])[O-])[C@H]1O
- serotonin O-sulfate [serotonin O-sulfate zwitterion]: CHEBI:233042; formula C10H12N2O4S, charge 0; SMILES [NH3+]CCc1c[nH]c2ccc(OS(=O)(=O)[O-])cc12
- adenosine 3',5'-bisphosphate [adenosine 3',5'-bismonophosphate(4−)]: CHEBI:58343; formula C10H11N5O10P2, charge -4; SMILES Nc1ncnc2c1ncn2[C@@H]1O[C@H](COP(=O)([O-])[O-])[C@@H](OP(=O)([O-])[O-])[C@H]1O
- H(+) [hydron]: CHEBI:15378; formula H, charge 1; SMILES [H+]
Reaction SMILES (left to right): [NH3+]CCC1=CNC2=CC=C(O)C=C12.NC1=NC=NC2=C1N=CN2[C@@H]1O[C@H](COP(=O)([O-])OS(=O)(=O)[O-])[C@@H](OP(=O)([O-])[O-])[C@H]1O>>[NH3+]CCC1=CNC2=C1/C=C(OS(=O)(=O)[O-])\C=C/2.NC1=NC=NC2=C1N=CN2[C@@H]1O[C@H](COP(=O)([O-])[O-])[C@@H](OP(=O)([O-])[O-])[C@H]1O.[H+]
Status: approved, chemically balanced.
Cross-references: MetaCyc RXN-10777

Enzymes curated in Swiss-Prot (2 proteins, 1 organisms):
- Homo sapiens (Human): SULT1A3, Sulfotransferase 1A3 (P0DMM9; physiological direction left-to-right; experimental; PMID:29524394); SULT1A4, Sulfotransferase 1A4 (P0DMN0; physiological direction left-to-right; experimental; PMID:29524394)

Literature: PMID:29524394
